D-xylobiono-1,5-lactone (cpd38364) in ModelSEED biochemistry

formula C10H16O9, charge 0; SMILES O=C1OC[C@@H](O[C@@H]2OC[C@@H](O)[C@H](O)[C@H]2O)[C@H](O)[C@H]1O; InChIKey PKYGRWKSPPKWKL-LGPZGGMRSA-N

Synonyms: beta-D-xylosyl-(1->4)-D-xylono-1,5-lactone

ChEBI 143156

Formed in:
- O2 + Xylobiose => H2O2 + D-xylobiono-1,5-lactone (rxn54696)
Consumed in:
- H2O + D-xylobiono-1,5-lactone <=> H+ + D-xylobionate (rxn54699)